Reaction: H(+) + formate + CoA = formyl-CoA + H2O
Mass and charge balanced.

The same reaction in each source database:
- BiGG: Coenzyme A + Formate + 5 H+ = Formyl-CoA(4-) + H2O H2O
- BiGG: Coenzyme A + Formate + H+ = Formyl-CoA(4-) + H2O H2O
- KEGG: Formyl-CoA + H2O <=> CoA + Formate
- MetaCyc: H2O + formyl-CoA => H+ + formate + coenzyme A
- Rhea: formyl-CoA + H2O = formate + CoA + H(+)
- ModelSEED: H2O + Formyl-CoA = CoA + Formate + H+
- VMH: Water + formyl-CoA(4-) => h + Coenzyme A + Formate

Names: Formyl coa hydrolase; formyl-CoA hydrolase; Formyl-CoA hydrolase; R00521; formyl coa hydrolase; formyl coenzyme A hydrolase
EC numbers: 3.1.2.10 (formyl-CoA hydrolase)
Source identifiers: BiGG FCOAH, BiGG FCOAH2, KEGG R00521, MetaCyc FORMYL-COA-HYDROLASE-RXN, Rhea 19741, ModelSEED rxn00372, VMH FCOAH, VMH HMR_3476
MetaNetX MNXR99473
